Category: P-A
Organism: Homo sapiens
Source: Wang, function

Members (9):
- APAF1, BAD, BAK1, BAX, BID, CRADD, DAXX, FADD, RAD50